IFNA4: innate immunity interactions
Curated in InnateDB. Organism: Homo sapiens.

- IFI16 physically associates with IFNA4 promoter (physical association; IFNA4 DNA). affinity chromatography technology, monocyte, peripheral blood, PMID 25002588
- POLR2A physically associates with IFNA4 promoter (physical association; IFNA4 DNA). chromatin immunoprecipitation assay, monocyte, peripheral blood, PMID 25002588